Tlr4 (toll-like receptor 4)
Mus musculus, TRRUST v2

Content: regulatory links found by sentence-based text mining and checked by hand

Activated targets (1):
- Csf3 (colony stimulating factor 3 (granulocyte)): PMID 21455770
